Organism: Pseudomonas aeruginosa PAO1
General function: Involved in catalytic activity
Specific function: Catalyzes the reversible adenylation of nicotinate mononucleotide (NaMN) to nicotinic acid adenine dinucleotide (NaAD)

Metabolites:
Adenosine triphosphate; Hydrogen ion; NAD; Nicotinamide ribotide; Nicotinic acid adenine dinucleotide; NMN; Pyrophosphate

Gene Ontology:
Function: catalytic activity; nucleotidyltransferase activity; transferase activity; transferase activity, transferring phosphorus-containing groups
Process: biosynthetic process; cellular metabolic process; coenzyme biosynthetic process; coenzyme metabolic process; cofactor metabolic process; metabolic process; NAD biosynthetic process; nicotinamide nucleotide biosynthetic process; pyridine nucleotide biosynthetic process

Protein: Nicotinate-nucleotide adenylyltransferase (nadD, PA4006); also called Deamido-NAD(+) diphosphorylase, Deamido-NAD(+) pyrophosphorylase, Nicotinate mononucleotide adenylyltransferase, NaMN adenylyltransferase